EC 1.11.1.5, cytochrome-c peroxidase (SABIO-RK enzyme)
Other names: ferrocytochrome-c:hydrogen-peroxide oxidoreductase; cytochrome peroxidase; cytochrome c-551 peroxidase; apocytochrome c peroxidase; mesocytochrome c peroxidase azide; mesocytochrome c peroxidase cyanide; mesocytochrome c peroxidase cyanate; cytochrome c-H2O oxidoreductase; cytochrome c peroxidase
Class: Oxidoreductases > Acting on a peroxide as acceptor (peroxidases) > Peroxidase

Reactions measured:
- H2O2 + 2 Ferrocytochrome c <-> 2 H2O + 2 Ferricytochrome c
- H2O2 + 2 Ferrocytochrome c2 <-> 2 H2O + 2 Ferricytochrome c2